5-Hydroxypseudobaptigenin
KEGG compound C19727
Also called: 5,7-Dihydroxy-3',4'-methylenedioxyisoflavone

Properties:
- Formula: C16H10O6
- Exact mass: 298.0477
- Mol weight: 298.25

Reactions:
- Pratensein + [Reduced NADPH---hemoprotein reductase] + Oxygen <=> 5-Hydroxypseudobaptigenin + [Oxidized NADPH---hemoprotein reductase] + 2 H2O (R09602, EC 1.14.19.63, 1.14.21.8)

Pathways:
- Isoflavonoid biosynthesis (map00943)

Classification:
- Lipids > PK  Polyketides > PK12 Flavonoids > PK1205 Isoflavonoids

Cross-references:
- PubChem: 135626194
- KNApSAcK: C00009455
